Illustration of the Pik PKS from the methymycin/pikromycin biosynthetic pathway
Synthesis and Biochemical Analysis of Complex Chain-Elongation Intermediates for Interrogation of Molecular Specificity in the Erythromycin and Pikromycin Polyketide Synthases. Jonathan D. Mortison, et al. J Am Chem Soc. ;131(43):15784-15793. PMC2796446, F2

Illustration of the Pik PKS from the methymycin/pikromycin biosynthetic pathway. Pik produces the aglycones 10-deoxymethynolide (10-DML) and narbonolide (Nbl).
